MNXR178180: NRIPHOS-RXN.c

Reaction: GLNG-CPLX (MNXM525921) + PROTEIN-NRIIP (MNXM680870) = PROTEIN-NRII (MNXM680869) + PROTEIN-NRIP (MNXM680871)
Not balanced or not checked.
Compounds:
- GLNG-CPLX (MNXM525921; seedM:cpd29287)
- PROTEIN-NRIIP (MNXM680870; seedM:cpd29529)
- PROTEIN-NRII (MNXM680869; seedM:cpd29528)
- PROTEIN-NRIP (MNXM680871; seedM:cpd29530)

The same reaction in each source database:
- ModelSEED rxn28040 (NRIPHOS-RXN.c): GLNG-CPLX + PROTEIN-NRIIP = PROTEIN-NRII + PROTEIN-NRIP
